Enzyme: beta-carotene isomerase
EC 5.2.1.14
Class: Isomerases > cis-trans-Isomerases > cis-trans Isomerases (only sub-subclass identified to date)
Systematic name: beta-carotene 9-cis-all-trans isomerase
Also called: DWARF27 (gene name)

Reaction:
all-trans-beta-carotene = 9-cis-beta-carotene

Reactions in KEGG:
beta-Carotene <=> 9-cis-beta-Carotene (R10282)

Substrates:
all-trans-beta-carotene

Products:
9-cis-beta-carotene

Pathways:
Carotenoid biosynthesis (map00906)
Biosynthesis of secondary metabolites (map01110)

Comment:
The enzyme participates in a pathway leading to biosynthesis of strigolactones, plant hormones involved in promotion of symbiotic associations known as arbuscular mycorrhiza.

Orthologs:
beta-carotene isomerase (DWARF27, K17911): Arabidopsis D27

History:
EC 5.2.1.14 created 2012

References:
Lin H et al. DWARF27, an iron-containing protein required for the biosynthesis of strigolactones, regulates rice tiller bud outgrowth. Plant Cell 21:1512-25 (2009) PMID:19470589
Alder A et al. The path from beta-carotene to carlactone, a strigolactone-like plant hormone. Science 335:1348-51 (2012) PMID:22422982
